Ortholog: mitogen-activated protein kinase kinase 3
KEGG ortholog K04432
Symbol: MAP2K3, MKK3
EC: 2.7.12.2

Pathways
  MAPK signaling pathway (map04010)
  MAPK signaling pathway - fly (map04013)
  Rap1 signaling pathway (map04015)
  Cellular senescence (map04218)
  Cadherin signaling (map04519)
  Toll-like receptor signaling pathway (map04620)
  Toll and Imd signaling pathway (map04624)
  Fc epsilon RI signaling pathway (map04664)
  TNF signaling pathway (map04668)
  Thermogenesis (map04714)
  Inflammatory mediator regulation of TRP channels (map04750)
  GnRH signaling pathway (map04912)
  Growth hormone synthesis, secretion and action (map04935)
  Alcoholic liver disease (map04936)
  Amyotrophic lateral sclerosis (map05014)
  Pathways of neurodegeneration - multiple diseases (map05022)
  Salmonella infection (map05132)
  Yersinia infection (map05135)
  Toxoplasmosis (map05145)
  Hepatitis B (map05161)
  Epstein-Barr virus infection (map05169)
  Human immunodeficiency virus 1 infection (map05170)
  PD-L1 expression and PD-1 checkpoint pathway in cancer (map05235)
  Lipid and atherosclerosis (map05417)

Functional classification
  KEGG Orthology (KO) > Brite Hierarchies > Protein families: metabolism > Protein kinases
  Enzymes > 2. Transferases > 2.7  Transferring phosphorus-containing groups > 2.7.12  Dual-specificity kinases (those acting on Ser/Thr and Tyr residues) > 2.7.12.2  mitogen-activated protein kinase kinase
  Protein kinases > Serine/threonine kinases: STE group > STE7 family

Genes in model organisms
  Homo sapiens (human): MAP2K3
  Mus musculus (house mouse): Map2k3
  Drosophila melanogaster (fruit fly): lic
  Rattus norvegicus (rat): Map2k3

Cross-references
  GO: 0004708

References
  Moriguchi T et al. Purification and identification of a major activator for p38 from osmotically shocked cells. Activation of mitogen-activated protein kinase kinase 6 by osmotic shock, tumor necrosis factor-alpha, and H2O2. J Biol Chem 271:26981-8 (1996) PMID:8900184
  Raingeaud J et al. MKK3- and MKK6-regulated gene expression is mediated by the p38 mitogen-activated protein kinase signal transduction pathway. Mol Cell Biol 16:1247-55 (1996) PMID:8622669
